Adenosine
KEGG drug group DG00243

## Members
D00045  Adenosine (JAN/USP)  <JP/US>
D02300  Adenosine triphosphate disodium hydrate (JAN)  <JP>
D02769  Adenosine phosphate (USAN/INN)
D08646  Triphosadenine (DCF)
D08647  Triphosadenine disodium salt

## Comment
ATC code: C01EB10
